MNXR109974: alpha-1,3-mannosyl-glycoprotein 2-beta-N-acetylglucosaminyltransferase

Reaction: UDP (MNXM1102130) + G00013 (MNXM9313) = UDP-N-acetyl-D-glucosamine (MNXM736712) + G00012 (MNXM9328)
Not balanced or not checked.
Compounds:
- UDP (MNXM1102130; keggG:G10619)
- G00013 (MNXM9313; keggG:G00013)
- UDP-N-acetyl-D-glucosamine (MNXM736712; keggG:G10610)
- G00012 (MNXM9328; keggG:G00012)
EC numbers: 2.4.1.101 (alpha-1,3-mannosyl-glycoprotein 2-beta-N-acetylglucosaminyltransferase)

The same reaction in each source database:
- KEGG R05983: UDP-N-acetyl-D-glucosamine + G00012 <=> UDP + G00013
